iCstrKCNa01FB23 (BioModels MODEL2304270005): Aflatoxin biosynthesis
Organism: Corynebacterium striatum
1 reaction and 2 genes.

- Acetyl-CoA + ATP + Bicarbonate => ADP + H+ + Malonyl-CoA + Phosphate in the cytosol. Acetyl-CoA carboxylase (EC 6.4.1.2), encoded by WP_086890604 or WP_086891945.

Genes: WP_086890604, WP_086891945